Lysophospholipid acyltransferase 7 (gene MBOAT7, UniProt Q96N66, HMDBP11815, locus 19q13.4); also called LPLAT 7, 1-acylglycerophosphatidylinositol O-acyltransferase, Bladder and breast carcinoma-overexpressed gene 1 protein, Leukocyte receptor cluster member 4, Lysophosphatidylinositol acyltransferase, Membrane-bound O-acyltransferase domain-containing protein 7, LPIAT, Lyso-PI acyltransferase, O-acyltransferase domain-containing protein 7, h-mboa-7

Organism: Homo sapiens
EC: 2.3.1.-
Specific function: Acyltransferase which mediates the conversion of lysophosphatidylinositol (1-acylglycerophosphatidylinositol or LPI) into phosphatidylinositol (1,2-diacyl-sn-glycero-3-phosphoinositol or PI) (LPIAT activity). Prefers arachidonoyl-CoA as the acyl donor. Lysophospholipid acyltransferases (LPLATs) catalyze the reacylation step of the phospholipid remodeling pathway also known as the Lands cycle.

Reactions
Acyl-CoA+1-acyl-sn-glycero-3-phosphatidylinositol = Coenzyme A+1,2-diacyl-sn-glycero-3-phosphatidylinositol (experimental data)
Acyl-[acyl-carrier-protein] + 1-acyl-sn-glycerol 3-phosphate = [acyl-carrier-protein] + 1,2-diacyl-sn-glycerol 3-phosphate (experimental data)

Associated metabolites
Coenzyme A; lysophosphatidylinositol

Pathways
Glycerophospholipid metabolism (map00564); phospholipid metabolism

Gene Ontology
Biological process: small molecule metabolic process; phosphatidylinositol acyl-chain remodeling; glycerophospholipid biosynthetic process
Cellular component: integral to membrane; endoplasmic reticulum membrane
Molecular function: transferase activity, transferring acyl groups other than amino-acyl groups